Organism: Mus musculus
Source: miRTarBase
Content: experimentally tested microRNA to target interactions; genes are those of the organism named

Repressed targets with strong evidence (10):
- Smad4 (SMAD family member 4): In situ hybridization, Luciferase reporter assay, Microarray, Northern blot, qRT-PCR (site TGCAGTTCTTGCTGAGTCTTCCCTGCTGGT); PMID 19582816
- Cxcl12 (C-X-C motif chemokine ligand 12): ELISA, Luciferase reporter assay, Microarray, qRT-PCR, Western blot; PMID 22516754
- Bmal1 (basic helix-loop-helix ARNT like 1): Luciferase reporter assay (site gtgaagttttacagtctgtgaag, gtgaagttttacagtgacacttg); PMID 26919791
- Smad3 (SMAD family member 3): In situ hybridization, Luciferase reporter assay, Microarray, Northern blot, qRT-PCR (site AAGGATTGCCACAGCAAACTGTGAC); PMID 19582816
- Elk1 (ETS transcription factor ELK1): Luciferase reporter assay; PMID 28338957
- Mef2c (myocyte enhancer factor 2C): In situ hybridization, Luciferase reporter assay, Microarray, qRT-PCR; PMID 20736237
- Smad5 (SMAD family member 5): In situ hybridization, Luciferase reporter assay, Microarray, Northern blot, qRT-PCR (site GAGAACATATATTGTGGAA); PMID 19582816
- Pparg (peroxisome proliferator activated receptor gamma): Luciferase reporter assay, Northern blot, qRT-PCR, Western blot (site ACACCUAAGAAAUUUACUGUGAA); PMID 21844895
- Dtna (dystrobrevin alpha): Luciferase reporter assay (site ATCTTCTTTAAAAACTGTGAA, ATCTTCAAATAAATGACACTT); PMID 27889377
- Runx1 (runt related transcription factor 1): Luciferase reporter assay, qRT-PCR, Western blot, Northern blot, Reporter assay;Western blot;Other; PMID 19298589

Weak evidence from HITS-CLIP, PMID 21258322 (11):
- Ranbp17 (RAN binding protein 17)
- Trem1 (triggering receptor expressed on myeloid cells 1)
- Cxcr2 (C-X-C motif chemokine receptor 2)
- Rprd1a (regulation of nuclear pre-mRNA domain containing 1A)
- Ccl9 (C-C motif chemokine ligand 9)
- Neurod6 (neurogenic differentiation 6)
- Mrpl35 (mitochondrial ribosomal protein L35)
- Pcdhb5 (protocadherin beta 5)
- Tmem179 (transmembrane protein 179)
- Slco5a1 (solute carrier organic anion transporter family, member 5A1)
- Ttyh1 (tweety family member 1)

Weak evidence from HITS-CLIP, PMID 23142080 (3):
- Cblb (Cbl proto-oncogene b)
- Jph1 (junctophilin 1)
- Sox11 (SRY (sex determining region Y)-box 11)

Weak evidence from HITS-CLIP, PMID 23597149 (2):
- Lifr (LIF receptor alpha)
- Wars2 (tryptophanyl tRNA synthetase 2 (mitochondrial))

Weak evidence from HITS-CLIP, PMID 25083871 (5):
- Zfp329 (zinc finger protein 329)
- Epha4 (Eph receptor A4)
- Lsm6 (LSM6 homolog, U6 small nuclear RNA and mRNA degradation associated)
- Csnk1e (casein kinase 1, epsilon)
- Ret (ret proto-oncogene)

microRNA: mmu-miR-27b-3p
